A KEGG organism pathway
Organism: Homo sapiens (human) (Eukaryotes > Animals > Mammals > Primates)

Reaction sequence 1:
1. Palmitoyl-CoA => trans-Hexadec-2-enoyl-CoA. Palmitoyl-CoA + FAD <=> trans-Hexadec-2-enoyl-CoA + FADH2 (R01279, EC 1.3.3.6, 1.3.8.7, 1.3.8.8, 1.3.8.9). Catalysed by acyl-CoA oxidase: ACOX1 (51), ACOX3 (8310); acyl-CoA dehydrogenase: ACADM (34); long-chain-acyl-CoA dehydrogenase: ACADL (33); very long chain acyl-CoA dehydrogenase: ACADVL (37).
2. trans-Hexadec-2-enoyl-CoA <=> (S)-3-Hydroxyhexadecanoyl-CoA. (S)-3-Hydroxyhexadecanoyl-CoA <=> trans-Hexadec-2-enoyl-CoA + H2O (R04738, EC 4.2.1.17). Catalysed by enoyl-CoA hydratase: ECHS1 (1892); enoyl-CoA hydratase / 3-hydroxyacyl-CoA dehydrogenase / 3,2-trans-enoyl-CoA isomerase: EHHADH (1962); enoyl-CoA hydratase / long-chain 3-hydroxyacyl-CoA dehydrogenase: HADHA (3030).
3. (S)-3-Hydroxyhexadecanoyl-CoA <=> 3-Oxopalmitoyl-CoA. (S)-3-Hydroxyhexadecanoyl-CoA + NAD+ <=> 3-Oxopalmitoyl-CoA + NADH + H+ (R04737, EC 1.1.1.211, 1.1.1.35). Catalysed by 3-hydroxyacyl-CoA dehydrogenase: HADH (3033); enoyl-CoA hydratase / 3-hydroxyacyl-CoA dehydrogenase / 3,2-trans-enoyl-CoA isomerase: EHHADH; enoyl-CoA hydratase / long-chain 3-hydroxyacyl-CoA dehydrogenase: HADHA.
4. 3-Oxopalmitoyl-CoA <=> Tetradecanoyl-CoA + Acetyl-CoA. Tetradecanoyl-CoA + Acetyl-CoA <=> CoA + 3-Oxopalmitoyl-CoA (R03991, EC 2.3.1.16). Catalysed by acetyl-CoA acyltransferase 2: ACAA2 (10449); acetyl-CoA acyltransferase: HADHB (3032); acetyl-CoA acyltransferase 1: ACAA1 (30).
5. Tetradecanoyl-CoA => trans-Tetradec-2-enoyl-CoA. Tetradecanoyl-CoA + FAD <=> trans-Tetradec-2-enoyl-CoA + FADH2 (R03990, EC 1.3.3.6, 1.3.8.7, 1.3.8.8, 1.3.8.9). Catalysed by acyl-CoA oxidase: ACOX1, ACOX3; acyl-CoA dehydrogenase: ACADM; long-chain-acyl-CoA dehydrogenase: ACADL; very long chain acyl-CoA dehydrogenase: ACADVL.
6. trans-Tetradec-2-enoyl-CoA <=> (S)-3-Hydroxytetradecanoyl-CoA. (S)-3-Hydroxytetradecanoyl-CoA <=> trans-Tetradec-2-enoyl-CoA + H2O (R04740, EC 4.2.1.17). Catalysed by enoyl-CoA hydratase: ECHS1; enoyl-CoA hydratase / 3-hydroxyacyl-CoA dehydrogenase / 3,2-trans-enoyl-CoA isomerase: EHHADH; enoyl-CoA hydratase / long-chain 3-hydroxyacyl-CoA dehydrogenase: HADHA.
7. (S)-3-Hydroxytetradecanoyl-CoA <=> 3-Oxotetradecanoyl-CoA. (S)-3-Hydroxytetradecanoyl-CoA + NAD+ <=> 3-Oxotetradecanoyl-CoA + NADH (R04739, EC 1.1.1.211, 1.1.1.35). Catalysed by 3-hydroxyacyl-CoA dehydrogenase: HADH; enoyl-CoA hydratase / 3-hydroxyacyl-CoA dehydrogenase / 3,2-trans-enoyl-CoA isomerase: EHHADH; enoyl-CoA hydratase / long-chain 3-hydroxyacyl-CoA dehydrogenase: HADHA.
8. 3-Oxotetradecanoyl-CoA <=> Lauroyl-CoA + Acetyl-CoA. Lauroyl-CoA + Acetyl-CoA <=> CoA + 3-Oxotetradecanoyl-CoA (R03858, EC 2.3.1.16). Catalysed by acetyl-CoA acyltransferase 2: ACAA2; acetyl-CoA acyltransferase: HADHB; acetyl-CoA acyltransferase 1: ACAA1.
9. Lauroyl-CoA => 2-trans-Dodecenoyl-CoA. Lauroyl-CoA + FAD <=> 2-trans-Dodecenoyl-CoA + FADH2 (R03857, EC 1.3.3.6, 1.3.8.7, 1.3.8.8). Catalysed by acyl-CoA oxidase: ACOX1, ACOX3; acyl-CoA dehydrogenase: ACADM; long-chain-acyl-CoA dehydrogenase: ACADL.
10. 2-trans-Dodecenoyl-CoA <=> (S)-3-Hydroxydodecanoyl-CoA. (S)-3-Hydroxydodecanoyl-CoA <=> 2-trans-Dodecenoyl-CoA + H2O (R04170, EC 4.2.1.17). Catalysed by enoyl-CoA hydratase: ECHS1; enoyl-CoA hydratase / 3-hydroxyacyl-CoA dehydrogenase / 3,2-trans-enoyl-CoA isomerase: EHHADH; enoyl-CoA hydratase / long-chain 3-hydroxyacyl-CoA dehydrogenase: HADHA.
11. (S)-3-Hydroxydodecanoyl-CoA <=> 3-Oxododecanoyl-CoA. (S)-3-Hydroxydodecanoyl-CoA + NAD+ <=> 3-Oxododecanoyl-CoA + NADH + H+ (R04741, EC 1.1.1.211, 1.1.1.35). Catalysed by 3-hydroxyacyl-CoA dehydrogenase: HADH; enoyl-CoA hydratase / 3-hydroxyacyl-CoA dehydrogenase / 3,2-trans-enoyl-CoA isomerase: EHHADH; enoyl-CoA hydratase / long-chain 3-hydroxyacyl-CoA dehydrogenase: HADHA.
12. 3-Oxododecanoyl-CoA <=> Decanoyl-CoA + Acetyl-CoA. Decanoyl-CoA + Acetyl-CoA <=> CoA + 3-Oxododecanoyl-CoA (R04742, EC 2.3.1.16). Catalysed by acetyl-CoA acyltransferase 2: ACAA2; acetyl-CoA acyltransferase: HADHB; acetyl-CoA acyltransferase 1: ACAA1.
13. Decanoyl-CoA => trans-Dec-2-enoyl-CoA. Decanoyl-CoA + FAD <=> trans-Dec-2-enoyl-CoA + FADH2 (R04754, EC 1.3.3.6, 1.3.8.7, 1.3.8.8). Catalysed by acyl-CoA oxidase: ACOX1, ACOX3; acyl-CoA dehydrogenase: ACADM; long-chain-acyl-CoA dehydrogenase: ACADL.
14. trans-Dec-2-enoyl-CoA <=> (S)-Hydroxydecanoyl-CoA. (S)-Hydroxydecanoyl-CoA <=> trans-Dec-2-enoyl-CoA + H2O (R04744, EC 4.2.1.17). Catalysed by enoyl-CoA hydratase: ECHS1; enoyl-CoA hydratase / 3-hydroxyacyl-CoA dehydrogenase / 3,2-trans-enoyl-CoA isomerase: EHHADH; enoyl-CoA hydratase / long-chain 3-hydroxyacyl-CoA dehydrogenase: HADHA.
15. (S)-Hydroxydecanoyl-CoA <=> 3-Oxodecanoyl-CoA. (S)-Hydroxydecanoyl-CoA + NAD+ <=> 3-Oxodecanoyl-CoA + NADH + H+ (R04743, EC 1.1.1.211, 1.1.1.35). Catalysed by 3-hydroxyacyl-CoA dehydrogenase: HADH; enoyl-CoA hydratase / 3-hydroxyacyl-CoA dehydrogenase / 3,2-trans-enoyl-CoA isomerase: EHHADH; enoyl-CoA hydratase / long-chain 3-hydroxyacyl-CoA dehydrogenase: HADHA.
16. 3-Oxodecanoyl-CoA <=> Octanoyl-CoA + Acetyl-CoA. Octanoyl-CoA + Acetyl-CoA <=> CoA + 3-Oxodecanoyl-CoA (R03778, EC 2.3.1.16). Catalysed by acetyl-CoA acyltransferase 2: ACAA2; acetyl-CoA acyltransferase: HADHB; acetyl-CoA acyltransferase 1: ACAA1.
17. Octanoyl-CoA => trans-Oct-2-enoyl-CoA. Octanoyl-CoA + FAD <=> trans-Oct-2-enoyl-CoA + FADH2 (R03777, EC 1.3.3.6, 1.3.8.7, 1.3.8.8). Catalysed by acyl-CoA oxidase: ACOX1, ACOX3; acyl-CoA dehydrogenase: ACADM; long-chain-acyl-CoA dehydrogenase: ACADL.
18. trans-Oct-2-enoyl-CoA <=> (S)-3-Hydroxyoctanoyl-CoA. (S)-3-Hydroxyoctanoyl-CoA <=> trans-Oct-2-enoyl-CoA + H2O (R04746, EC 4.2.1.17). Catalysed by enoyl-CoA hydratase: ECHS1; enoyl-CoA hydratase / 3-hydroxyacyl-CoA dehydrogenase / 3,2-trans-enoyl-CoA isomerase: EHHADH; enoyl-CoA hydratase / long-chain 3-hydroxyacyl-CoA dehydrogenase: HADHA.
19. (S)-3-Hydroxyoctanoyl-CoA <=> 3-Oxooctanoyl-CoA. (S)-3-Hydroxyoctanoyl-CoA + NAD+ <=> 3-Oxooctanoyl-CoA + NADH + H+ (R04745, EC 1.1.1.211, 1.1.1.35). Catalysed by 3-hydroxyacyl-CoA dehydrogenase: HADH; enoyl-CoA hydratase / 3-hydroxyacyl-CoA dehydrogenase / 3,2-trans-enoyl-CoA isomerase: EHHADH; enoyl-CoA hydratase / long-chain 3-hydroxyacyl-CoA dehydrogenase: HADHA.
20. 3-Oxooctanoyl-CoA <=> Hexanoyl-CoA + Acetyl-CoA. Hexanoyl-CoA + Acetyl-CoA <=> CoA + 3-Oxooctanoyl-CoA (R04747, EC 2.3.1.16). Catalysed by acetyl-CoA acyltransferase 2: ACAA2; acetyl-CoA acyltransferase: HADHB; acetyl-CoA acyltransferase 1: ACAA1.
21. Hexanoyl-CoA => trans-Hex-2-enoyl-CoA. Hexanoyl-CoA + FAD <=> trans-Hex-2-enoyl-CoA + FADH2 (R04751, EC 1.3.3.6, 1.3.8.1, 1.3.8.5, 1.3.8.7, 1.3.8.8). Catalysed by acyl-CoA oxidase: ACOX1, ACOX3; butyryl-CoA dehydrogenase: ACADS (35); acyl-CoA dehydrogenase: ACADM; long-chain-acyl-CoA dehydrogenase: ACADL; short-chain 2-methylacyl-CoA dehydrogenase: ACADSB (36).
22. trans-Hex-2-enoyl-CoA <=> (S)-Hydroxyhexanoyl-CoA. (S)-Hydroxyhexanoyl-CoA <=> trans-Hex-2-enoyl-CoA + H2O (R04749, EC 4.2.1.17). Catalysed by enoyl-CoA hydratase: ECHS1; enoyl-CoA hydratase / 3-hydroxyacyl-CoA dehydrogenase / 3,2-trans-enoyl-CoA isomerase: EHHADH; enoyl-CoA hydratase / long-chain 3-hydroxyacyl-CoA dehydrogenase: HADHA.
23. (S)-Hydroxyhexanoyl-CoA <=> 3-Oxohexanoyl-CoA. (S)-Hydroxyhexanoyl-CoA + NAD+ <=> 3-Oxohexanoyl-CoA + NADH + H+ (R04748, EC 1.1.1.211, 1.1.1.35). Catalysed by 3-hydroxyacyl-CoA dehydrogenase: HADH; enoyl-CoA hydratase / 3-hydroxyacyl-CoA dehydrogenase / 3,2-trans-enoyl-CoA isomerase: EHHADH; enoyl-CoA hydratase / long-chain 3-hydroxyacyl-CoA dehydrogenase: HADHA.
24. 3-Oxohexanoyl-CoA <=> Butanoyl-CoA + Acetyl-CoA. Acetyl-CoA + Butanoyl-CoA <=> CoA + 3-Oxohexanoyl-CoA (R01177, EC 2.3.1.16, 2.3.1.9). Catalysed by acetyl-CoA C-acetyltransferase: ACAT1 (38), ACAT2 (39); acetyl-CoA acyltransferase 2: ACAA2; acetyl-CoA acyltransferase: HADHB; acetyl-CoA acyltransferase 1: ACAA1.
25. Butanoyl-CoA => Crotonoyl-CoA. Butanoyl-CoA + FAD <=> FADH2 + Crotonoyl-CoA (R01175, EC 1.3.3.6, 1.3.8.1, 1.3.8.7). Catalysed by acyl-CoA oxidase: ACOX1, ACOX3; butyryl-CoA dehydrogenase: ACADS; acyl-CoA dehydrogenase: ACADM; short-chain 2-methylacyl-CoA dehydrogenase: ACADSB.
26. Crotonoyl-CoA <=> (S)-3-Hydroxybutanoyl-CoA. (S)-3-Hydroxybutanoyl-CoA <=> Crotonoyl-CoA + H2O (R03026, EC 4.2.1.17). Catalysed by enoyl-CoA hydratase: ECHS1; enoyl-CoA hydratase / 3-hydroxyacyl-CoA dehydrogenase / 3,2-trans-enoyl-CoA isomerase: EHHADH; enoyl-CoA hydratase / long-chain 3-hydroxyacyl-CoA dehydrogenase: HADHA.
27. (S)-3-Hydroxybutanoyl-CoA <=> Acetoacetyl-CoA. (S)-3-Hydroxybutanoyl-CoA + NAD+ <=> Acetoacetyl-CoA + NADH + H+ (R01975, EC 1.1.1.35). Catalysed by 3-hydroxyacyl-CoA dehydrogenase: HADH; enoyl-CoA hydratase / 3-hydroxyacyl-CoA dehydrogenase / 3,2-trans-enoyl-CoA isomerase: EHHADH.
28. Acetoacetyl-CoA <=> Acetyl-CoA. 2 Acetyl-CoA <=> CoA + Acetoacetyl-CoA (R00238, EC 2.3.1.16, 2.3.1.9). Catalysed by acetyl-CoA C-acetyltransferase: ACAT1, ACAT2; acetyl-CoA acyltransferase 2: ACAA2; acetyl-CoA acyltransferase: HADHB; acetyl-CoA acyltransferase 1: ACAA1.

Further reactions:
Hexadecanoic acid <=> Palmitoyl-CoA. ATP + Hexadecanoic acid + CoA <=> AMP + Palmitoyl-CoA + Diphosphate (R01280, EC 6.2.1.3). Catalysed by long-chain-fatty-acid---CoA ligase: ACSL1 (2180), ACSL3 (2181), ACSL4 (2182), ACSL6 (23305), ACSL5 (51703); long-chain-fatty-acid---CoA ligase: ACSBG1 (23205), ACSBG2 (81616).
L-Palmitoylcarnitine => Palmitoyl-CoA. Palmitoyl-CoA + L-Carnitine <=> CoA + L-Palmitoylcarnitine (R01923, EC 2.3.1.21). Catalysed by carnitine O-palmitoyltransferase 1, liver isoform: CPT1C (126129), CPT1A (1374), CPT1B (1375); carnitine O-palmitoyltransferase 2: CPT2 (1376).
Glutaryl-CoA => Crotonoyl-CoA. Glutaryl-CoA + FAD <=> FADH2 + Crotonoyl-CoA + CO2 (R02487, EC 1.3.8.6). Catalysed by glutaryl-CoA dehydrogenase: GCDH (2639).
cis,cis-3,6-Dodecadienoyl-CoA <=> trans,cis-Lauro-2,6-dienoyl-CoA (R04756, EC 5.3.3.8). Catalysed by enoyl-CoA hydratase / 3-hydroxyacyl-CoA dehydrogenase / 3,2-trans-enoyl-CoA isomerase: EHHADH; Delta3-Delta2-enoyl-CoA isomerase: ECI1 (1632); Delta3-Delta2-enoyl-CoA isomerase: ECI2 (10455).
Primary alcohol <=> Aldehyde. Primary alcohol + NAD+ <=> Aldehyde + NADH + H+ (R00623, EC 1.1.1.1). Catalysed by S-(hydroxymethyl)glutathione dehydrogenase / alcohol dehydrogenase: ADH5 (128); alcohol dehydrogenase 1/7: ADH1A (124), ADH1B (125), ADH1C (126), ADH7 (131); alcohol dehydrogenase 6: ADH6 (130); alcohol dehydrogenase 4: ADH4 (127).
Aldehyde <=> Fatty acid. Aldehyde + NAD+ + H2O <=> Fatty acid + NADH + H+ (R00631, EC 1.2.1.3). Catalysed by aldehyde dehydrogenase (NAD+): ALDH2 (217), ALDH1B1 (219), ALDH3A2 (224); aldehyde dehydrogenase family 9 member A1: ALDH9A1 (223); aldehyde dehydrogenase family 7 member A1: ALDH7A1 (501).
Fatty acid => omega-Hydroxy fatty acid. Fatty acid + Oxygen + [Reduced NADPH---hemoprotein reductase] <=> omega-Hydroxy fatty acid + [Oxidized NADPH---hemoprotein reductase] + H2O (R01348, EC 1.14.14.80). Catalysed by long-chain fatty acid omega-monooxygenase: CYP2U1 (113612).

Compounds on the reference map, across all species:
CoA; Acetyl-CoA; Aldehyde; Butanoyl-CoA; Palmitoyl-CoA; Fatty acid; Primary alcohol; Acyl-carrier protein; Hexadecanoic acid; Acetoacetyl-CoA; Reduced rubredoxin; Oxidized rubredoxin; Glutarate; Hexadecanal; Glutaryl-CoA; Long-chain fatty acid; 1-Hexadecanol; Crotonoyl-CoA; (S)-3-Hydroxybutanoyl-CoA; Alkane; Lauroyl-CoA; Octanoyl-CoA; Tetradecanoyl-CoA; L-Palmitoylcarnitine; 2-trans-Dodecenoyl-CoA; omega-Hydroxy fatty acid; (R)-3-Hydroxybutanoyl-CoA; alpha-Hydroxy fatty acid; (S)-3-Hydroxyhexadecanoyl-CoA; 3-Oxopalmitoyl-CoA; (S)-3-Hydroxytetradecanoyl-CoA; 3-Oxotetradecanoyl-CoA; (S)-3-Hydroxydodecanoyl-CoA; 3-Oxododecanoyl-CoA; (S)-Hydroxydecanoyl-CoA; 3-Oxodecanoyl-CoA; (S)-3-Hydroxyoctanoyl-CoA; 3-Oxooctanoyl-CoA; (S)-Hydroxyhexanoyl-CoA; 3-Oxohexanoyl-CoA; Hexanoyl-CoA; trans-Hex-2-enoyl-CoA; trans-Hexadec-2-enoyl-CoA; trans-Tetradec-2-enoyl-CoA; Decanoyl-CoA; trans-Dec-2-enoyl-CoA; trans-Oct-2-enoyl-CoA; trans,cis-Lauro-2,6-dienoyl-CoA; cis,cis-3,6-Dodecadienoyl-CoA; Long-chain acyl-[acyl-carrier protein]

Name of this pathway: Fatty acid degradation - Homo sapiens (human)
KEGG pathway hsa00071
Class: Metabolism > Lipid metabolism

Modules complete in this genome:
beta-Oxidation, acyl-CoA synthesis (M00086)
beta-Oxidation (M00087)

Network elements:
beta-Oxidation, acyl-CoA synthesis (N00765): Palmitate -- (ACSL,ACSBG) >> CPT1A/B/C >> CPT2 -> Palmitoyl-CoA
beta-Oxidation (N00804): Acyl-CoA(n) -- (ACADM,ACADL,ACADVL,ACADS,ACADSB) >> ((ECHS1+HADH),HADHA) >> (ACAA2,HADHB,ACAT1) -> Acyl-CoA(n-2)

Drugs:
Cyanamide (JP19); Disulfiram (JP19/USP/INN); Oxfenicine (USAN/INN)

Related pathways:
Citrate cycle (TCA cycle); Fatty acid biosynthesis; Fatty acid elongation; Glycerolipid metabolism; Glyoxylate and dicarboxylate metabolism; Butanoate metabolism

References:
Parekh VR et al. N-Alkane oxidation enzymes of a pseudomonad. Appl Environ Microbiol 33:881-4 (1977) PMID:869535
